# RNF168
Organism: Homo sapiens
Identifier: Q8IYW5
Protein name: E3 ubiquitin-protein ligase RNF168

Regulation collected from pathway and interaction resources:
- H2AC20 (Histone H2A type 2-C) acts on RNF168 [ACSN, BioGRID, HINT; PMID 19203579, 22492721, 19203578, 22980979, 24518117]
- BIRC6+RPS27A complex activates RNF168 [SIGNOR; PMID 34199813]
- BIRC6+UBA52 complex activates RNF168 [SIGNOR; PMID 34199813]
- BIRC6+UBB complex activates RNF168 [SIGNOR; PMID 34199813]
- BIRC6+UBC complex activates RNF168 [SIGNOR; PMID 34199813]
- DGCR8 (Microprocessor complex subunit DGCR8) activates RNF168 [SIGNOR; PMID 34188037]
- H2AC16 (Histone H2A type 1) activates RNF168 [SIGNOR; PMID 19203578]
- HERC2 (E3 ubiquitin-protein ligase HERC2) activates RNF168 [SPIKE; PMID 20023648]
- L3MBTL2 (Lethal(3)malignant brain tumor-like protein 2) inhibits RNF168 [SIGNOR; PMID 31225475]
- OTUB1 (Ubiquitin thioesterase OTUB1) inhibits RNF168 [SPIKE; PMID 21130715]
- RNF8 (E3 ubiquitin-protein ligase RNF8) activates RNF168 [SPIKE; PMID 20385750]
- RPS27A+UBE2A complex activates RNF168 [SIGNOR; PMID 34199813]
- RPS27A+UBE2B complex activates RNF168 [SIGNOR; PMID 34199813]
- RPS27A+UBE2C complex activates RNF168 [SIGNOR; PMID 34199813]
- RPS27A+UBE2D1 complex activates RNF168 [SIGNOR; PMID 34199813]
- RPS27A+UBE2D2 complex activates RNF168 [SIGNOR; PMID 34199813]
- RPS27A+UBE2D3 complex activates RNF168 [SIGNOR; PMID 34199813]
- RPS27A+UBE2D4 complex activates RNF168 [SIGNOR; PMID 34199813]
- RPS27A+UBE2E1 complex activates RNF168 [SIGNOR; PMID 34199813]
- RPS27A+UBE2E2 complex activates RNF168 [SIGNOR; PMID 34199813]
- RPS27A+UBE2E3 complex activates RNF168 [SIGNOR; PMID 34199813]
- RPS27A+UBE2G1 complex activates RNF168 [SIGNOR; PMID 34199813]
- RPS27A+UBE2G2 complex activates RNF168 [SIGNOR; PMID 34199813]
- RPS27A+UBE2H complex activates RNF168 [SIGNOR; PMID 34199813]
- RPS27A+UBE2I complex activates RNF168 [SIGNOR; PMID 34199813]
- RPS27A+UBE2J1 complex activates RNF168 [SIGNOR; PMID 34199813]
- RPS27A+UBE2J2 complex activates RNF168 [SIGNOR; PMID 34199813]
- RPS27A+UBE2K complex activates RNF168 [SIGNOR; PMID 34199813]
- RPS27A+UBE2L3 complex activates RNF168 [SIGNOR; PMID 34199813]
- RPS27A+UBE2L5 complex activates RNF168 [SIGNOR; PMID 34199813]
- RPS27A+UBE2L6 complex activates RNF168 [SIGNOR; PMID 34199813]
- RPS27A+UBE2M complex activates RNF168 [SIGNOR; PMID 34199813]
- RPS27A+UBE2N complex activates RNF168 [SIGNOR; PMID 34199813]
- RPS27A+UBE2NL complex activates RNF168 [SIGNOR; PMID 34199813]
- RPS27A+UBE2Q1 complex activates RNF168 [SIGNOR; PMID 34199813]
- RPS27A+UBE2Q2 complex activates RNF168 [SIGNOR; PMID 34199813]
- RPS27A+UBE2R2 complex activates RNF168 [SIGNOR; PMID 34199813]
- RPS27A+UBE2S complex activates RNF168 [SIGNOR; PMID 34199813]
- RPS27A+UBE2T complex activates RNF168 [SIGNOR; PMID 34199813]
- RPS27A+UBE2U complex activates RNF168 [SIGNOR; PMID 34199813]
- RPS27A+UBE2V1 complex activates RNF168 [SIGNOR; PMID 34199813]
- RPS27A+UBE2V2 complex activates RNF168 [SIGNOR; PMID 34199813]
- RPS27A+UBE2W complex activates RNF168 [SIGNOR; PMID 34199813]
- RPS27A+UBE2Z complex activates RNF168 [SIGNOR; PMID 34199813]
- TRIP12 (E3 ubiquitin-protein ligase TRIP12) inhibits RNF168 [SIGNOR; PMID 22884692]
- UBA52+UBE2A complex activates RNF168 [SIGNOR; PMID 34199813]
- UBA52+UBE2B complex activates RNF168 [SIGNOR; PMID 34199813]
- UBA52+UBE2C complex activates RNF168 [SIGNOR; PMID 34199813]
- UBA52+UBE2D1 complex activates RNF168 [SIGNOR; PMID 34199813]
- UBA52+UBE2D2 complex activates RNF168 [SIGNOR; PMID 34199813]
- UBA52+UBE2D3 complex activates RNF168 [SIGNOR; PMID 34199813]
- UBA52+UBE2D4 complex activates RNF168 [SIGNOR; PMID 34199813]
- UBA52+UBE2E1 complex activates RNF168 [SIGNOR; PMID 34199813]
- UBA52+UBE2E2 complex activates RNF168 [SIGNOR; PMID 34199813]
- UBA52+UBE2E3 complex activates RNF168 [SIGNOR; PMID 34199813]
- UBA52+UBE2G1 complex activates RNF168 [SIGNOR; PMID 34199813]
- UBA52+UBE2G2 complex activates RNF168 [SIGNOR; PMID 34199813]
- UBA52+UBE2H complex activates RNF168 [SIGNOR; PMID 34199813]
- UBA52+UBE2I complex activates RNF168 [SIGNOR; PMID 34199813]
- UBA52+UBE2J1 complex activates RNF168 [SIGNOR; PMID 34199813]
- UBA52+UBE2J2 complex activates RNF168 [SIGNOR; PMID 34199813]
- UBA52+UBE2K complex activates RNF168 [SIGNOR; PMID 34199813]
- UBA52+UBE2L3 complex activates RNF168 [SIGNOR; PMID 34199813]
- UBA52+UBE2L5 complex activates RNF168 [SIGNOR; PMID 34199813]
- UBA52+UBE2L6 complex activates RNF168 [SIGNOR; PMID 34199813]
- UBA52+UBE2M complex activates RNF168 [SIGNOR; PMID 34199813]
- UBA52+UBE2N complex activates RNF168 [SIGNOR; PMID 34199813]
- UBA52+UBE2NL complex activates RNF168 [SIGNOR; PMID 34199813]
- UBA52+UBE2Q1 complex activates RNF168 [SIGNOR; PMID 34199813]
- UBA52+UBE2Q2 complex activates RNF168 [SIGNOR; PMID 34199813]
- UBA52+UBE2R2 complex activates RNF168 [SIGNOR; PMID 34199813]
- UBA52+UBE2S complex activates RNF168 [SIGNOR; PMID 34199813]
- UBA52+UBE2T complex activates RNF168 [SIGNOR; PMID 34199813]
- UBA52+UBE2U complex activates RNF168 [SIGNOR; PMID 34199813]
- UBA52+UBE2V1 complex activates RNF168 [SIGNOR; PMID 34199813]
- UBA52+UBE2V2 complex activates RNF168 [SIGNOR; PMID 34199813]
- UBA52+UBE2W complex activates RNF168 [SIGNOR; PMID 34199813]
- UBA52+UBE2Z complex activates RNF168 [SIGNOR; PMID 34199813]
- UBB+UBE2A complex activates RNF168 [SIGNOR; PMID 34199813]
- UBB+UBE2B complex activates RNF168 [SIGNOR; PMID 34199813]
- UBB+UBE2C complex activates RNF168 [SIGNOR; PMID 34199813]
- UBB+UBE2D1 complex activates RNF168 [SIGNOR; PMID 34199813]
- UBB+UBE2D2 complex activates RNF168 [SIGNOR; PMID 34199813]
- UBB+UBE2D3 complex activates RNF168 [SIGNOR; PMID 34199813]
- UBB+UBE2D4 complex activates RNF168 [SIGNOR; PMID 34199813]
- UBB+UBE2E1 complex activates RNF168 [SIGNOR; PMID 34199813]
- UBB+UBE2E2 complex activates RNF168 [SIGNOR; PMID 34199813]
- UBB+UBE2E3 complex activates RNF168 [SIGNOR; PMID 34199813]
- UBB+UBE2G1 complex activates RNF168 [SIGNOR; PMID 34199813]
- UBB+UBE2G2 complex activates RNF168 [SIGNOR; PMID 34199813]
- UBB+UBE2H complex activates RNF168 [SIGNOR; PMID 34199813]
- UBB+UBE2I complex activates RNF168 [SIGNOR; PMID 34199813]
- UBB+UBE2J1 complex activates RNF168 [SIGNOR; PMID 34199813]
- UBB+UBE2J2 complex activates RNF168 [SIGNOR; PMID 34199813]
- UBB+UBE2K complex activates RNF168 [SIGNOR; PMID 34199813]
- UBB+UBE2L3 complex activates RNF168 [SIGNOR; PMID 34199813]
- UBB+UBE2L5 complex activates RNF168 [SIGNOR; PMID 34199813]
- UBB+UBE2L6 complex activates RNF168 [SIGNOR; PMID 34199813]
- UBB+UBE2M complex activates RNF168 [SIGNOR; PMID 34199813]
- UBB+UBE2N complex activates RNF168 [SIGNOR; PMID 34199813]
- UBB+UBE2NL complex activates RNF168 [SIGNOR; PMID 34199813]
- UBB+UBE2Q1 complex activates RNF168 [SIGNOR; PMID 34199813]
- UBB+UBE2Q2 complex activates RNF168 [SIGNOR; PMID 34199813]
- UBB+UBE2R2 complex activates RNF168 [SIGNOR; PMID 34199813]
- UBB+UBE2S complex activates RNF168 [SIGNOR; PMID 34199813]
- UBB+UBE2T complex activates RNF168 [SIGNOR; PMID 34199813]
- UBB+UBE2U complex activates RNF168 [SIGNOR; PMID 34199813]
- UBB+UBE2V1 complex activates RNF168 [SIGNOR; PMID 34199813]
- UBB+UBE2V2 complex activates RNF168 [SIGNOR; PMID 34199813]
- UBB+UBE2W complex activates RNF168 [SIGNOR; PMID 34199813]
- UBB+UBE2Z complex activates RNF168 [SIGNOR; PMID 34199813]
- UBC+UBE2A complex activates RNF168 [SIGNOR; PMID 34199813]
- UBC+UBE2B complex activates RNF168 [SIGNOR; PMID 34199813]
- UBC+UBE2C complex activates RNF168 [SIGNOR; PMID 34199813]
- UBC+UBE2D1 complex activates RNF168 [SIGNOR; PMID 34199813]
- UBC+UBE2D2 complex activates RNF168 [SIGNOR; PMID 34199813]
- UBC+UBE2D3 complex activates RNF168 [SIGNOR; PMID 34199813]
- UBC+UBE2D4 complex activates RNF168 [SIGNOR; PMID 34199813]
- UBC+UBE2E1 complex activates RNF168 [SIGNOR; PMID 34199813]
- UBC+UBE2E2 complex activates RNF168 [SIGNOR; PMID 34199813]
- UBC+UBE2E3 complex activates RNF168 [SIGNOR; PMID 34199813]
- UBC+UBE2G1 complex activates RNF168 [SIGNOR; PMID 34199813]
- UBC+UBE2G2 complex activates RNF168 [SIGNOR; PMID 34199813]
- UBC+UBE2H complex activates RNF168 [SIGNOR; PMID 34199813]
- UBC+UBE2I complex activates RNF168 [SIGNOR; PMID 34199813]
- UBC+UBE2J1 complex activates RNF168 [SIGNOR; PMID 34199813]
- UBC+UBE2J2 complex activates RNF168 [SIGNOR; PMID 34199813]
- UBC+UBE2K complex activates RNF168 [SIGNOR; PMID 34199813]
- UBC+UBE2L3 complex activates RNF168 [SIGNOR; PMID 34199813]
- UBC+UBE2L5 complex activates RNF168 [SIGNOR; PMID 34199813]
- UBC+UBE2L6 complex activates RNF168 [SIGNOR; PMID 34199813]
- UBC+UBE2M complex activates RNF168 [SIGNOR; PMID 34199813]
- UBC+UBE2N complex activates RNF168 [SIGNOR; PMID 34199813]
- UBC+UBE2NL complex activates RNF168 [SIGNOR; PMID 34199813]
- UBC+UBE2Q1 complex activates RNF168 [SIGNOR; PMID 34199813]
- UBC+UBE2Q2 complex activates RNF168 [SIGNOR; PMID 34199813]
- UBC+UBE2R2 complex activates RNF168 [SIGNOR; PMID 34199813]
- UBC+UBE2S complex activates RNF168 [SIGNOR; PMID 34199813]
- UBC+UBE2T complex activates RNF168 [SIGNOR; PMID 34199813]
- UBC+UBE2U complex activates RNF168 [SIGNOR; PMID 34199813]
- UBC+UBE2V1 complex activates RNF168 [SIGNOR; PMID 34199813]
- UBC+UBE2V2 complex activates RNF168 [SIGNOR; PMID 34199813]
- UBC+UBE2W complex activates RNF168 [SIGNOR; PMID 34199813]
- UBC+UBE2Z complex activates RNF168 [SIGNOR; PMID 34199813]
- UBR5 (E3 ubiquitin-protein ligase UBR5) inhibits RNF168 [SIGNOR; PMID 22884692]
- AR (Androgen receptor) regulates transcription of RNF168 [HTRIdb; PMID 20610535]
- FOXP3 (Forkhead box protein P3) regulates transcription of RNF168 [HTRIdb; PMID 20554955]
- Binding partners, no direction known: H2AC4 [BioGRID, HINT; PMID 31376412, 27153538, 31501315, 33022275, 33710666, 36331508, 38242129]; LAPTM5 [HPRD, SPIKE; PMID 15231748]; RNF11 [HPRD, IntAct, SPIKE; PMID 15231748, 32814053]; RPS27A [DIP, HINT, SPIKE; PMID 22266820, 26503038, 29330428, 17145710]; SQSTM1 [BioGRID, HINT; PMID 35224690, 27345151, 36331508]; UBA52 [DIP, HINT; PMID 22266820, 26503038]; UBB [DIP, HINT; PMID 22266820, 26503038, 16499958, 38242129]; UBC [DIP, HINT; PMID 22266820, 26503038, 21041483, 22742833, 28240985, 28406400, 29330428, 31699778]; UBE2D1 [BioGRID, HINT; PMID 27462807, 26508657, 31501315]; UBE2N [HINT, SPIKE; PMID 19203578, 34623328, 18077395]

Intercellular roles and location: intracellular
NetPath pathways: Thymic stromal lymphopoietin (TSLP)